Possible Homo sapiens genes, matched automatically to the figure's text: DAXX, CAD, ATF4, BID, HTRA2, FTO

Caption: Apoptosis pathway. This figure was generated from KEGG PATHWAY Database. The mapped genes were marked in red by pathway mapping tools embedded in KEGG on the KEGG map 04210. We chose the Homo sapiens (human)+ disease/drug pathway as the specific organism pathway. Pink rectangles indicate disease targets. Blue rectangles indicate drug targets. The names of the 18 mapped targets are highlighted in red.
Paper: Insights into the molecular mechanisms of Polygonum multiflorum Thunb-induced liver injury: a computational systems toxicology approach. Yin-yin Wang, et al. Acta Pharmacol Sin. 2017 May;38(5):719-732. PMC5457689, F6
Pathway figure: Apoptosis pathway
